SEED subsystem: Chlorobenzoate degradation

Functional roles, each with the reactions it catalyses.

1,2-dihydroxycyclohexa-3,5-diene-1-carboxylate dehydrogenase (EC 1.3.1.25)
  rxn00584: NAD + cis-1,2-dihydroxybenzoate => NADH + CO2 + Catechol
Catechol 1,2-dioxygenase (EC 1.13.11.1)
  rxn00588: O2 + Catechol => 2 H+ + cis,cis-Muconate
Muconate cycloisomerase (EC 5.5.1.1)
  rxn02782: Muconolactone <=> H+ + cis,cis-Muconate

Class: Metabolism of Aromatic Compounds > Peripheral pathways for catabolism of aromatic compounds